KRT25: pathway-derived functional interactions
Reactome functional interaction network. Organism: Homo sapiens.

KRT25 is functionally linked, without direction, to [same complex, shared input] KRT1, KRT2, KRT3, KRT4, KRT5, KRT6A, KRT6B, KRT6C, KRT7, KRT71, KRT72, KRT73, KRT74, KRT75, KRT76, KRT77, KRT78, KRT79, KRT8, KRT80, KRT81, KRT82, KRT83, KRT84, KRT85, KRT86.